Phellodendrine
KEGG compound C17046

Properties
Formula: C20H24NO4
Exact mass: 342.1705
Mol weight: 342.41

Cross-references
CAS: 6873-13-8
PubChem: 96023524
ChEBI: 80886
KNApSAcK: C00027160
NIKKAJI: J476.063H
